Carbonyl Cyanide m-Chlorophenyl Hydrazone
Mus musculus, Comparative Toxicogenomics Database, MeSH D002258

Carbonyl Cyanide m-Chlorophenyl Hydrazone results in increased expression of protein:
- Nfkb1, Rel (PMID 15978749)

Carbonyl Cyanide m-Chlorophenyl Hydrazone results in increased expression of mRNA:
- Ctsl (PMID 15978749)

Carbonyl Cyanide m-Chlorophenyl Hydrazone results in decreased expression of protein:
- Nfkbib (PMID 15978749)

Carbonyl Cyanide m-Chlorophenyl Hydrazone affects the localization of protein:
- Prkn (PMID 22872702)

Carbonyl Cyanide m-Chlorophenyl Hydrazone results in increased phosphorylation of protein:
- Prkn (PMID 29660402)

Interactions in context:
- Carbonyl Cyanide m-Chlorophenyl Hydrazone promotes the reaction [BECN1 protein binds to PRKN protein] (PMID 24879156)
- Carbonyl Cyanide m-Chlorophenyl Hydrazone inhibits the reaction [[Adenosine Triphosphate co-treated with lipopolysaccharide, E coli O55-B5] results in increased expression of IL1B mRNA] (PMID 33524445)
- Carbonyl Cyanide m-Chlorophenyl Hydrazone inhibits the reaction [[Adenosine Triphosphate co-treated with lipopolysaccharide, E coli O55-B5] results in increased expression of NLRP3 protein] (PMID 33524445)
- PARK7 gene mutant form promotes the reaction [Carbonyl Cyanide m-Chlorophenyl Hydrazone affects the localization of PRKN protein] (PMID 22872702)
- PINK1 gene mutant form inhibits the reaction [Carbonyl Cyanide m-Chlorophenyl Hydrazone affects the localization of PRKN protein] (PMID 22872702)
- 1,2-Dihydroxybenzene-3,5-Disulfonic Acid Disodium Salt inhibits the reaction [Carbonyl Cyanide m-Chlorophenyl Hydrazone affects the localization of PRKN protein] (PMID 22872702)
- Acetylcysteine inhibits the reaction [Carbonyl Cyanide m-Chlorophenyl Hydrazone affects the localization of PRKN protein] (PMID 22872702)
- PRKN gene mutant form results in increased susceptibility to Carbonyl Cyanide m-Chlorophenyl Hydrazone (PMID 16517603)
- PRKN protein results in decreased susceptibility to Carbonyl Cyanide m-Chlorophenyl Hydrazone (PMID 16517603)
- Carbonyl Cyanide m-Chlorophenyl Hydrazone inhibits the reaction [Sodium Chloride results in increased expression of PTGS2 protein] (PMID 16024921)
- Carbonyl Cyanide m-Chlorophenyl Hydrazone affects the reaction [lipopolysaccharide, E coli O55-B5 affects the localization of RELA protein] (PMID 33524445)
- [Carbonyl Cyanide m-Chlorophenyl Hydrazone co-treated with Adenosine Triphosphate co-treated with lipopolysaccharide, E coli O55-B5] results in decreased expression of RELA protein (PMID 33524445)
- Carbonyl Cyanide m-Chlorophenyl Hydrazone inhibits the reaction [[Adenosine Triphosphate co-treated with lipopolysaccharide, E coli O55-B5] results in increased phosphorylation of RELA protein] (PMID 33524445)
- Carbonyl Cyanide m-Chlorophenyl Hydrazone inhibits the reaction [[Adenosine Triphosphate co-treated with lipopolysaccharide, E coli O55-B5] results in increased expression of TNF mRNA] (PMID 33524445)

Effects on cell and tissue processes:
- Carbonyl Cyanide m-Chlorophenyl Hydrazone results in increased aerobic respiration, in Intestinal Mucosa, Cell Line (PMID 26187750)
- sodium boranocarbonate inhibits the reaction [Carbonyl Cyanide m-Chlorophenyl Hydrazone results in increased aerobic respiration], in Intestinal Mucosa, Cell Line (PMID 26187750)
- sodium boranocarbonate inhibits the reaction [[TNF protein co-treated with Cycloheximide] promotes the reaction [Carbonyl Cyanide m-Chlorophenyl Hydrazone results in increased aerobic respiration]], in Intestinal Mucosa, Cell Line (PMID 26187750)
- [TNF protein co-treated with Cycloheximide] promotes the reaction [Carbonyl Cyanide m-Chlorophenyl Hydrazone results in increased aerobic respiration], in Intestinal Mucosa, Cell Line (PMID 26187750)
- Carbonyl Cyanide m-Chlorophenyl Hydrazone affects ATP metabolic process, in Pulmonary Alveoli, Macrophages, Cells, Cultured (PMID 34170461)
- [Carbonyl Cyanide m-Chlorophenyl Hydrazone affects ATP metabolic process] which results in decreased abundance of Adenosine Triphosphate, in Pulmonary Alveoli, Macrophages, Cells, Cultured (PMID 34170461)
- Carbonyl Cyanide m-Chlorophenyl Hydrazone results in increased autophagy of mitochondrion, in Embryonic Structures, Fibroblasts, Cell Line (PMID 22872702)
- Carbonyl Cyanide m-Chlorophenyl Hydrazone results in increased autophagy of mitochondrion, in Embryonic Structures, Neurons, Cells, Cultured (PMID 22872702)
- PARK7 gene mutant form promotes the reaction [Carbonyl Cyanide m-Chlorophenyl Hydrazone results in increased autophagy of mitochondrion], in Embryonic Structures, Fibroblasts, Cell Line (PMID 22872702)
- Carbonyl Cyanide m-Chlorophenyl Hydrazone promotes the reaction [lipopolysaccharide, E coli O55-B5 affects cellular calcium ion homeostasis], in RAW 264.7 Cells, Intracellular Space (PMID 33524445)
- Carbonyl Cyanide m-Chlorophenyl Hydrazone affects cellular heat acclimation, in Mammary Glands, Animal, Cells, Cultured (PMID 3487525)
- Carbonyl Cyanide m-Chlorophenyl Hydrazone results in increased necrotic cell death, in Pulmonary Alveoli, Macrophages, Cells, Cultured (PMID 34170461)
- Carbonyl Cyanide m-Chlorophenyl Hydrazone results in increased negative regulation of mitochondrial ATP synthesis coupled proton transport, in Brain, Mitochondria (PMID 34089800)
- [Carbonyl Cyanide m-Chlorophenyl Hydrazone results in increased negative regulation of mitochondrial ATP synthesis coupled proton transport] which results in increased negative regulation of mitochondrial membrane potential, in Brain, Mitochondria (PMID 34089800)
- Carbonyl Cyanide m-Chlorophenyl Hydrazone results in increased negative regulation of mitochondrial membrane potential, in RAW 264.7 Cells (PMID 29203145)
- Carbonyl Cyanide m-Chlorophenyl Hydrazone results in increased negative regulation of mitochondrial membrane potential, in Brain, Neural Stem Cells, Cell Line, Tumor (PMID 38040083)
- Carbonyl Cyanide m-Chlorophenyl Hydrazone results in decreased positive regulation of mitochondrial membrane potential, in Embryo, Mammalian, Fibroblasts, Cell Line (PMID 25160872)
- Carbonyl Cyanide m-Chlorophenyl Hydrazone inhibits the reaction [[lipopolysaccharide, E coli O55-B5 affects protein import into nucleus] which results in increased import of RELA protein], in RAW 264.7 Cells (PMID 33524445)
- Carbonyl Cyanide m-Chlorophenyl Hydrazone results in decreased P-type sodium:potassium-exchanging transporter activity, in Pulmonary Alveoli, Macrophages, Cells, Cultured (PMID 34170461)
- Carbonyl Cyanide m-Chlorophenyl Hydrazone affects regulation of mitochondrial membrane potential, in Motor Neurons, Cell Line, Tumor (PMID 23266427)
- Carbonyl Cyanide m-Chlorophenyl Hydrazone affects regulation of mitochondrial membrane potential, in Liver, Mitochondria (PMID 17912452)
- Carbonyl Cyanide m-Chlorophenyl Hydrazone results in decreased regulation of mitochondrial membrane potential, in Myoblasts, Cell Line (PMID 18172213)
